Organism: Rattus norvegicus
Assembly: Heteropentamer

Components:
Chrna4 processed chain (Neuronal acetylcholine receptor subunit alpha-4, UniProt P09483-PRO_0000000354), 2 copies
Chrnb2 processed chain (Neuronal acetylcholine receptor subunit beta-2, UniProt P12390-PRO_0000000381), 3 copies

Ligands: acetylcholine (CHEBI:15355); nicotine (CHEBI:18723)
ChEMBL targets: CHEMBL1907596
Evidence: physical interaction evidence used in manual assertion (ECO:0000353); intact:EBI-10828364
References: PMID 15470079, PMID 25869137, PMID 19126755, PMID 10353988, PMID 19481063, PMID 25460185, PMID 24144909

Complex: Neuronal nicotinic acetylcholine receptor complex, 2xalpha4-3xbeta2
Complex Portal accession: CPX-170
Also called: ionotropic acetylcholine receptor complex; neuronal acetylcholine receptor; alpha4-beta2; neuronal nicotinic acetylcholine-gated ion channel complex; neuronal nicotinic cholinergic receptor complex, alpha4-beta2; neuronal nicotinic acetylcholine-gated receptor-channel complex; neuronal nicotinic acetylcholine-gated cation channel complex; neuronal nicotinic acetylcholine-gated receptor complex

A ligand-gated ion channel receptor complex that is sensitive to endogenous achetylcholine and exogenous nicotinic agents. Ligand binding causes a conformational change of the receptor resulting in the formation of a pore that is permeable to Na+ and/or Ca2+ (inward) and K+ (outward) thereby depolarising the neuron. Mediates fast, short-lived, mainly pre-synaptic transmission of neurotransmitters. Major receptor in Central Nervous System and predominantly found in cerebellum, cortex, forebrain, hippocampus, mesencephalon, striatum, superior colliculus and thalamus. Up-regulated by pro-inflammatory cytokines, for example TNF-alpha.

Properties: The alpha4-beta2 complex is found with stoichiometry of 2:3 and 3:2 (CPX-171); the 2:3-type is the receptor that is most sensitive to nicotine exposure and desensitisation. Upon chronic exposure it takes over from the 3:2-type. The 3:2-type is the acetylcholine receptor most permeable to Ca2+. The alpha subunit always supplies the ‘plus’-side of the ligand binding interface and determines ligand affinity whilst any subunit can supply the ‘minus’-binding side which determines ligand selectivity. At least two ligand binding sides are present. Each subunit has four transmembrane domains and the transmembrane domains line the channel, influencing channel conductance and ion selectivity. Signal sequences guide cotranslational assembly in the ER membrane. Palmitoylation of cysteine residues during assembly influences cell-specific expression on the plasma membrane. N-linked, NH2-terminal glycosylation is required for insertion into the plasma membrane. Phosphorylation of the cytoplasmic loop regulates assembly, expression and function. MW ~290 kD for pentamer.

Gene Ontology: nicotinic acetylcholine-gated receptor-channel complex (GO:0005892); acetylcholine-gated cation channel activity (GO:0022848); membrane depolarization (GO:0051899); acetylcholine binding (GO:0042166)